2-Heptyl-4-hydroxyquinoline-N-oxide (cpd02628) in ModelSEED biochemistry

formula C16H21NO2, charge 0, mass 259.0; SMILES CCCCCCCc1cc(O)c2ccccc2[n+]1[O-]; InChIKey NZPACTGCRWDXCJ-UHFFFAOYSA-N

Synonyms: 2-N-heptyl-4-hydroxyquinoline-N-oxide; 2-Heptyl-4-quinolinol 1-oxide; 2-heptyl-4-hydroxyquinoline N-oxide; 2-heptyl-4-hydroxyquinoline n-oxide; 2-heptyl-4-quinolinol 1-oxide; 2-heptylquinolin-4-ol 1-oxide; 2-n-heptyl-4-hydroxyquinoline-N-oxide; HOQNO

KEGG C04284; MetaCyc CPD-7975

Formed in:
- 2-(hydroxylamino)benzoyloctanoate <=> H2O + 2-Heptyl-4-hydroxyquinoline-N-oxide (rxn46325)
- H+ + Octanoyl-CoA + 2-(hydroxylamino)benzoylacetate => H2O + CoA + CO2 + 2-Heptyl-4-hydroxyquinoline-N-oxide (rxn47583)
- 2-heptyl-1-hydroxy-4(1H)-quinolinone <=> 2-Heptyl-4-hydroxyquinoline-N-oxide (rxn60507)